microRNA: hsa-miR-329-3p
Species: Homo sapiens
Database: DIANA-TarBase

Experimentally supported targets (66):
ANKRD46, SECISBP2L, NUP88, SLC1A5, CLDND1, RBPJ, NRP1, ATXN1, SERTAD2, ACTR3, TUSC2, DKK1, CSNK1E, DDR2, H4C1, UGGT1, IGF2R, FBL, MED13L, ACVR1, USP22, LOXL2, SUZ12, TGOLN2, BAZ2A,
ITGA2, FBXO30, SEPTIN11, BEX1, ARID1A, ASB1, STAU1, ANKRD52, LIMD1, PFN1, VPS26A, NFKBIA, NGRN, ZBTB1, AKAP13, TNFRSF10D, OSMR, KHSRP, HMGA2, IL1R1, METTL9, NEK7, CRKL, CXCL3, RUBCN,
PHLDA1, HP1BP3, ETS1, ZFP91, SLIT2, QNG1, WDR76, BHLHE40, ARNT, SYNE3, SASH1, C1orf216, RNF24, COLGALT1, PTPN1, JMY
